# The Golgi Apparatus Golgin (Golgin) Family (TC 9.B.392)

Transporter Classification Database family. Class 9: Incompletely Characterized Transport Systems; subclass 9.B: Putative transport proteins.

The Golgi Apparatus Golgin (Golgin) Family

These proteins are involved in maintaining the Golgi structure, stimulating the formation of Golgi stacks and ribbons (Diao et al. 2003), and in intra-Golgi retrograde transport. Coiled-coil proteins of the golgin family have been implicated in intra-Golgi transport through tethering coat protein complex I (COPI) vesicles. The p115-golgin tether is the best studied. Malsam et al. 2005 characterized the golgin-84-CASP tether. The vesicles bound by this tether were strikingly different from those bound by the p115-golgin tether in that they lacked members of the p24 family of putative cargo receptors and contained enzymes instead of anterograde cargo. Microinjected golgin-84 or CASP inhibited Golgi-enzyme transport to the endoplasmic reticulum, further implicating this tether in retrograde transport. These and other golgins may modulate the flow patterns within the Golgi stack (Malsam et al. 2005).

The plant Golgi apparatus is responsible for the processing of proteins received from the ER, and their distribution to multiple destinations within the cell. Golgi matrix components, such as golgins, are tethering factors that mediate the physical connections between Golgi bodies and the ER. Golgins are anchored to the Golgi membrane by the C-terminus either throughTMSs or interaction with small regulatory GTPases. The golgin N-terminus contains long coiled-coil domains which consist of a number of alpha-helices wrapped around each other to form a structure similar to a rope being made from several strands, reaching into the cytoplasm. In animal cells golgins are implicated in specific recognition of cargo. The plant golgin Atgolgin-84A is a tethering factor at the ER-Golgi interface. Without it, transport between the ER and Golgi bodies is impaired, and cargo proteins are redirected to the vacuole (Vieira et al. 2020). Both O- and N-glycans appear to function as generic Golgi export signals at the trans-Golgi to promote exocytic trafficking (Sun et al. 2020).